# Nrl (neural retina leucine zipper gene)

Organism: Mus musculus
Source: PhosphoSitePlus regulatory sites

Modified sites with a known effect (1):
- S50 phosphorylation: PYSSVPPsPTFSEPG | function: molecular association, regulation | process: chromatin organization, altered; transcription, induced | protein binding: Tip60 (induced) | other binding: DNA (induced) | PMID 22354990

Protein type: DNA-binding; Transcription factor
UniProt: P54846
